Tryptophan
Rattus norvegicus, Comparative Toxicogenomics Database, MeSH D014364

Interactions in context:
- [TPH1 protein results in increased hydroxylation of Tryptophan] which results in increased chemical synthesis of 5-Hydroxytryptophan (PMID 32243540)

Effects on cell and tissue processes:
- [colistinmethanesulfonic acid affects amino acid biosynthetic process] which results in decreased abundance of Tryptophan, in Kidney (PMID 35189178)
- [colistinmethanesulfonic acid affects amino acid biosynthetic process] which results in decreased abundance of Tryptophan, in Liver (PMID 35189178)
- [acetosulfame affects amino acid metabolic process] which results in decreased abundance of Tryptophan, in Feces (PMID 35588986)
- [Amiodarone affects amino acid metabolic process] which results in decreased abundance of Tryptophan, in Liver (PMID 32084307)
- [Benzo(a)pyrene affects amino acid metabolic process] which results in increased abundance of Tryptophan, in Lung (PMID 36736873)
- [Ethanol affects amino acid metabolic process] which results in decreased abundance of Tryptophan, in Serum (PMID 38341112)
- [Genistein affects amino acid metabolic process] which results in decreased abundance of Tryptophan, in Plasma (PMID 39954026)
- [Indomethacin affects amino acid metabolic process] which results in decreased abundance of Tryptophan, in Liver (PMID 36868495)
- [Indomethacin affects amino acid metabolic process] which results in decreased abundance of Tryptophan, in Urine (PMID 36868495)
- [Indomethacin affects amino acid metabolic process] which results in decreased abundance of Tryptophan, in Serum (PMID 36868495)
- [paclobutrazol affects amino acid metabolic process] which results in increased abundance of Tryptophan, in Serum (PMID 35298131)
- [triptolide affects amino acid metabolic process] which results in increased abundance of Tryptophan, in Serum (PMID 33832337)
- wuji wan formula inhibits the reaction [[Ethanol affects amino acid metabolic process] which results in decreased abundance of Tryptophan], in Serum (PMID 38341112)
- [Acetaminophen affects cellular metabolic process] which results in decreased secretion of Tryptophan, in Kidney Tubules, Proximal, Epithelial Cells (PMID 33387578)
- [[Dietary Sucrose co-treated with lard] affects metabolic process] which results in increased abundance of Tryptophan, in Serum (PMID 32581811)
- nuciferine inhibits the reaction [[[Dietary Sucrose co-treated with lard] affects metabolic process] which results in increased abundance of Tryptophan], in Serum (PMID 32581811)
- [Caffeine affects regulation of metabolic process] which results in decreased abundance of Tryptophan, in Serum (PMID 31568846)
- [Cisplatin affects regulation of metabolic process] which results in increased abundance of Tryptophan, in Urine (PMID 31926187)
